# Dihydrofolate reductase (EC:1.5.1.3)

Organism: Homo sapiens
Source: CORUM
Cell line: in vitro, human dihydrofolate reductase produced in E. coli
Purification: affinity chromatography technology; x-ray crystallography
Reference: PMID 3383852

Dihydrofolate reductase (DHFR) is the key enzyme in folate metabolism. The enzyme catalyzes the reduction of dihydrofolate or folate to tetrahydrofolate. Human DHFR forms a binary complex with folate.

Subunits (1):
- DHFR (dihydrofolate reductase): Dihydrofolate reductase

Synonyms: DHFR homodimer
Functions: dihydrofolate reductase activity; mitochondrion; tetrahydrofolate biosynthetic process
Drugs: The antineoplastic drugs methotrexate, aminopterin, pralatrexate and pemetrexed are folate derivatives that bind to the DHFR dimer and block DHFR activity (PMID: 3383852; 9067281; 13518295; 23965902).
